Pathway: hydrogen sulfide biosynthesis
Organism: Vibrio cholerae serotype O1 (strain ATCC 39541 / Classical Ogawa 395 / O395)

Class: Sulfur metabolism

Sub-pathway: sulfite from sulfate
Step 1 of 3: Sulfate adenylyltransferase subunit 2, gene cysD (VC0395_A2137), UniProt A5F579, EC 2.7.7.4
  sulfate + ATP + H(+) = adenosine 5'-phosphosulfate + diphosphate [RHEA:18133]
  Function: With CysN forms the ATP sulfurylase (ATPS) that catalyzes the adenylation of sulfate producing adenosine 5'-phosphosulfate (APS) and diphosphate, the first enzymatic step in sulfur assimilation pathway. APS synthesis involves the formation of a high-energy phosphoric-sulfuric acid anhydride bond driven by GTP hydrolysis by CysN coupled to ATP hydrolysis by CysD.
  Evidence for the pathway: by sequence model
Step 1 of 3: Sulfate adenylyltransferase subunit 1, gene cysN (VC0395_A2136), UniProt A5F578, EC 2.7.7.4
  sulfate + ATP + H(+) = adenosine 5'-phosphosulfate + diphosphate [RHEA:18133]
  Function: With CysD forms the ATP sulfurylase (ATPS) that catalyzes the adenylation of sulfate producing adenosine 5'-phosphosulfate (APS) and diphosphate, the first enzymatic step in sulfur assimilation pathway. APS synthesis involves the formation of a high-energy phosphoric-sulfuric acid anhydride bond driven by GTP hydrolysis by CysN coupled to ATP hydrolysis by CysD.
  Evidence for the pathway: by sequence model
Step 3 of 3: Phosphoadenosine 5'-phosphosulfate reductase, gene cysH (VC0395_A2797), UniProt A5F3I6, EC 1.8.4.8
  [thioredoxin]-disulfide + sulfite + adenosine 3',5'-bisphosphate + 2 H(+) = [thioredoxin]-dithiol + 3'-phosphoadenylyl sulfate [RHEA:11724]
  Location: Cytoplasm
  Function: Catalyzes the formation of sulfite from phosphoadenosine 5'-phosphosulfate (PAPS) using thioredoxin as an electron donor.
  Evidence for the pathway: by sequence model

Sub-pathway: hydrogen sulfide from sulfite (NADPH route)
Step 1 of 1: Sulfite reductase [NADPH] hemoprotein beta-component, gene cysI (VC0395_A2796), UniProt A5F3I5, EC 1.8.1.2
  hydrogen sulfide + 3 NADP(+) + 3 H2O = sulfite + 3 NADPH + 4 H(+) [RHEA:13801]
  Cofactors: siroheme, [4Fe-4S] cluster
  Function: Component of the sulfite reductase complex that catalyzes the 6-electron reduction of sulfite to sulfide. This is one of several activities required for the biosynthesis of L-cysteine from sulfate.
  Evidence for the pathway: by sequence model
Step 1 of 1: Sulfite reductase [NADPH] flavoprotein alpha-component, gene cysJ (VC0395_A2795), UniProt A5F3I4, EC 1.8.1.2
  hydrogen sulfide + 3 NADP(+) + 3 H2O = sulfite + 3 NADPH + 4 H(+) [RHEA:13801]
  Cofactors: FAD, FMN
  Evidence for the pathway: by sequence model
